Dobutamine Action Pathway (SMP0000662, PW000639)

Organism: Homo sapiens
Category: Drug Action

Summary:
Dobutamine is a type of medication that can be used for treating heart failure and cardiogenic shock. Dobutamine can bind to beta-1 adrenergic receptor on the heart cell which lead to mild chronotropic, arrhythmogenic, hypertensive and vasodilative effects. Dobutamine can also bind to beta-2 or alpha receptors. For patients with cardiac decompensation, dobutamine is required for inotropic support.

Steps:
1. Transport: 3 Sodium [Extracellular Space] + Calcium [Cytosol] => Calcium [Extracellular Space] + 3 Sodium [Cytosol]; transporter: Sodium/calcium exchanger 1 (SLC8A1)
2. Transport: Potassium [Cytosol] => Potassium [Extracellular Space]; transporter: Potassium channel subfamily K member 1 (KCNK1), ATP-sensitive inward rectifier potassium channel (IKATP) (KCNJ8, ABCC8, KCNJ11, ABCC9), Voltage-gated rapid delayed rectifying potassium channel (IKr) (KCNE2, KCNH2, ALG10B), Inward rectifier potassium channel (IK1) (KCNJ2, KCNJ4), Voltage-gated slow delayed rectifying potassium channel (IK5) (KCNQ1, KCNE1), Voltage-gated ultra rapid delayed rectifying potassium channel (DLG1, KCNA5), Voltage-gated rapidly activating transient outward delayed rectifying potassium channel (IKto) (KCNIP2, KCND3), Acetylcholine-activated potassium channel (IKACh) (KCNJ5, KCNJ3)
3. Transport: Sodium [Extracellular Space] + Potassium [Cytosol] => Sodium [Cytosol] + Potassium [Extracellular Space]; transporter: Potassium/sodium hyperpolarization-activated cyclic nucleotide-gated channel 4 (HCN4)
4. Transport: 3 Sodium [Cytosol] + 2 Potassium [Extracellular Space] => 3 Sodium [Extracellular Space] + 2 Potassium [Cytosol]; transporter: Sodium/potassium ATPase (ATP1B2, ATP1A1, ATP1B1, FXYD2, ATP1A4, ATP1A2, ATP1B3, ATP1A3)
5. Transport: Sodium [Extracellular Space] => Sodium [Cytosol]; transporter: Voltage-gated sodium channel (INa) (SCN5A, SNTB1, SNTB2, SNTA1)
6. Transport: Calcium [Extracellular Space] => Calcium [Cytosol]; transporter: Voltage-gated T-type calcium channel (ICaT) (CACNA1G, CACNA1H), Voltage-depenent L-type calcium channel (CACNA2D2, CACNB1, CACNA1C)
7. Transport: Calcium [Cytosol] => Calcium [sarcoplasmic reticulum]; transporter: Ryanodine receptor 2 (RYR2)
8. Adenosine triphosphate [Cardiomyocyte, Cytosol] + Water [Cardiomyocyte, Cytosol] + Calcium [Cardiomyocyte, Cytosol] => Adenosine diphosphate [Cardiomyocyte, Cytosol] + Phosphate [Cardiomyocyte, Cytosol] + Calcium [Cardiomyocyte, sarcoplasmic reticulum]; catalysed by Sarcoplasmic/endoplasmic reticulum calcium ATPase 2 (ATP2A2) in sarcoplasmic reticulum; EC 3.6.3.8
9. Troponin + Calcium => Calcium_Troponin; in Cytoplasm

Regulation:
Activation (+): Dobutamine; Dobutamine Activation of Beta-1 adrenergic receptor; Beta-1 adrenergic receptor (ADRB1)
Activation (+): cAMP-dependent protein kinase catalytic subunit alpha (PRKACA) [Cytosol]; cAMP-dependent protein kinase type I-alpha regulatory subunit (PRKAR1A) [Cytosol]; G-protein signalling cascade; Beta-1 adrenergic receptor (ADRB1) [Cell Membrane]
Activation (+): cAMP-dependent protein kinase catalytic subunit alpha (PRKACA) [Cytosol]; cAMP-dependent protein kinase catalytic subunit alpha activates Voltage-depenent L-type calcium channel; Voltage-depenent L-type calcium channel (CACNA2D2, CACNA1C, CACNB1) [Cell Membrane]
Activation (+): cAMP-dependent protein kinase catalytic subunit alpha (PRKACA) [Cytosol]; cAMP-dependent protein kinase catalytic subunit alpha activates Ryanodine receptor 2; Ryanodine receptor 2 (RYR2) [sarcoplasmic reticulum]
Activation (+): Calcium [Cytosol]; Calcium activates Ryanodine receptor 2; Ryanodine receptor 2 (RYR2) [sarcoplasmic reticulum]
Activation (+): G-protein signalling cascade; Muscarinic acetylcholine receptor M2 (CHRM2) [Cell Membrane]; Acetylcholine-activated potassium channel (IKACh) (KCNJ5, KCNJ3)
Inhibition (-): Cardiac phospholamban inhibits Sarcoplasmic/endoplasmic reticulum calcium ATPase 2; Sarcoplasmic/endoplasmic reticulum calcium ATPase 2 (ATP2A2); Cardiac phospholamban (PLN) [sarcoplasmic reticulum]
[Calcium:Troponin] activates (+) Tropomyosin (TPM1, TPM2)

Linked pathways:
Dobutamine Activation of Beta-1 adrenergic receptor; Muscle Contraction via Tropomyosin; G-protein signalling cascade; Cardiac phospholamban inhibits Sarcoplasmic/endoplasmic reticulum calcium ATPase 2; cAMP-dependent protein kinase catalytic subunit alpha activates Voltage-depenent L-type calcium channel; cAMP-dependent protein kinase catalytic subunit alpha activates Ryanodine receptor 2; Calcium activates Ryanodine receptor 2

Proteins:
Sodium/potassium-transporting ATPase subunit alpha-3 (ATP1A3, P13637); Ryanodine receptor 2 (RYR2, Q92736); ATP-binding cassette sub-family C member 8 (ABCC8, Q09428); Sodium channel protein type 5 subunit alpha (SCN5A, Q14524); ATPase, (Na+)/K+ transporting, beta 4 polypeptide (B7ZKV8); Sodium/potassium-transporting ATPase subunit gamma (FXYD2, P54710); Beta-1-syntrophin (SNTB1, Q13884); Troponin; ATP-binding cassette sub-family C member 9 (ABCC9, O60706); Sodium/potassium-transporting ATPase subunit beta-3 (ATP1B3, P54709); Potassium voltage-gated channel subfamily A member 5 (KCNA5, P22460); Disks large homolog 1 (DLG1, Q12959); Sarcoplasmic/endoplasmic reticulum calcium ATPase 2 (ATP2A2, P16615); Sodium/calcium exchanger 1 (SLC8A1, P32418); Inward rectifier potassium channel 2 (KCNJ2, P63252); Muscarinic acetylcholine receptor M2 (CHRM2, P08172); cAMP-dependent protein kinase catalytic subunit alpha (PRKACA, P17612); Sodium/potassium-transporting ATPase subunit beta-1 (ATP1B1, P05026); Sodium/potassium-transporting ATPase subunit beta-2 (ATP1B2, P14415); Voltage-dependent L-type calcium channel subunit alpha-1C (CACNA1C, Q13936); Potassium voltage-gated channel subfamily H member 2 (KCNH2, Q12809); Beta-2-syntrophin (SNTB2, Q13425); Alpha-1-syntrophin (SNTA1, Q13424); Potassium voltage-gated channel subfamily KQT member 1 (KCNQ1, P51787); Sodium/potassium-transporting ATPase subunit alpha-4 (ATP1A4, Q13733); Cardiac phospholamban (PLN, P26678); Potassium/sodium hyperpolarization-activated cyclic nucleotide-gated channel 4 (HCN4, Q9Y3Q4); Sodium/potassium-transporting ATPase subunit alpha-1 (ATP1A1, P05023); Voltage-dependent calcium channel subunit alpha-2/delta-2 (CACNA2D2, Q9NY47); Voltage-dependent T-type calcium channel subunit alpha-1G (CACNA1G, O43497); ATP-sensitive inward rectifier potassium channel 11 (KCNJ11, Q14654); Voltage-dependent T-type calcium channel subunit alpha-1H (CACNA1H, O95180); Voltage-dependent L-type calcium channel subunit beta-1 (CACNB1, Q02641); Beta-1 adrenergic receptor (ADRB1, P08588); cAMP-dependent protein kinase type I-alpha regulatory subunit (PRKAR1A, P10644); Potassium voltage-gated channel subfamily E member 1 (KCNE1, P15382); Kv channel-interacting protein 2 (KCNIP2, Q9NS61); Potassium voltage-gated channel subfamily E member 2 (KCNE2, Q9Y6J6); G protein-activated inward rectifier potassium channel 1 (KCNJ3, P48549); G protein-activated inward rectifier potassium channel 4 (KCNJ5, P48544); Inward rectifier potassium channel 4 (KCNJ4, P48050); Potassium voltage-gated channel subfamily D member 3 (KCND3, Q9UK17); Potassium channel subfamily K member 1 (KCNK1, O00180); Sodium/potassium-transporting ATPase subunit alpha-2 (ATP1A2, P50993); ATP-sensitive inward rectifier potassium channel 8 (KCNJ8, Q15842); Putative Dol-P-Glc:Glc(2)Man(9)GlcNAc(2)-PP-Dol alpha-1,2-glucosyltransferase (ALG10B, Q5I7T1); Tropomyosin beta chain (TPM2, P07951); Tropomyosin alpha-1 chain (TPM1, P09493)

Metabolites:
Adenosine diphosphate; Adenosine triphosphate; Calcium; Dobutamine; Phosphate; Potassium; Sodium; Water

References:
PMID 23470310, PMID 22436636, PMID 2825170, PMID 10477438, PMID 15164054, PMID 2430951, PMID 7536695, PMID 14702039, PMID 12953268, PMID 12539047, PMID 15174025